EC 3.2.1.101: mannan endo-1,6-alpha-mannosidase

Other names: 1,6-beta-D-mannan mannanohydrolase; endo-1,6-beta-mannanase; endo-alpha-1->6-D-mannanase
Class: Hydrolases (EC 3.-.-.-) > Glycosylases (EC 3.2.-.-) > Glycosidases, i.e. enzymes hydrolyzing O- and S-glycosyl compounds (EC 3.2.1.-)
Reaction catalysed:
- Random hydrolysis of (1->6)-alpha-D-mannosidic linkages in unbranched (1->6)-mannans

Swiss-Prot proteins (9 in 5 organisms):
- Candida albicans (strain SC5314 / ATCC MYA-2876) (Yeast): DCW1 (Q5AD78), DFG5 (Q5ACZ2)
- Candida glabrata (strain ATCC 2001 / BCRC 20586 / JCM 3761 / NBRC 0622 / NRRL Y-65 / CBS 138) (Yeast) (Nakaseomyces glabratus): DCW1 (Q6FLP9)
- Eremothecium gossypii (strain ATCC 10895 / CBS 109.51 / FGSC 9923 / NRRL Y-1056) (Yeast) (Ashbya gossypii): DCW1 (Q75DG6)
- Saccharomyces cerevisiae (strain ATCC 204508 / S288c) (Baker's yeast): DCW1 (P36091), DFG5 (Q05031)
- Schizosaccharomyces pombe (strain 972 / ATCC 24843) (Fission yeast): SPCC970.02 (O74556), SPBC1198.06c (Q9P6I4), SPBC1198.07c (Q9P6I3)
